# 3-oxo-5-alpha-steroid 4-dehydrogenase 2 (SRD5A2, UniProt P31213)

Organism: Homo sapiens
EC: 1.3.1.22

## Function
Converts testosterone (T) into 5-alpha-dihydrotestosterone (DHT) and progesterone or corticosterone into their corresponding 5-alpha-3-oxosteroids. It plays a central role in sexual differentiation and androgen physiology.